The nogalamycin gene cluster and the biosynthetic steps for anthracyclines investigated in this study
Divergent non-heme iron enzymes in the nogalamycin biosynthetic pathway. Vilja Siitonen, et al. Proc Natl Acad Sci U S A. 2016 May 10;113(19):5251-5256. PMC4868444, F1

The nogalamycin gene cluster and the biosynthetic steps for anthracyclines investigated in this study. The end product of the pathway nogalamycin (1) is produced by WT Streptomyces nogalater whereas pathway engineering led to the isolation of compounds 2–7 from the heterologous host S. albus, and compounds 8 and 9 were generated using enzymatic synthesis. The core of the gene cluster (white genes) has been cloned into cosmid pSnogaori for production of 2 whereas genes near the boundaries of the cluster are marked in black. Genes encoding SnoN and SnoK are shown in purple and gray, respectively.
